MNXR103736: RE2859

Reaction: 11-hydroperoxy-H4-neuroprostane + 4 7-peroxy-docosahexaenoate + 2 H2O = 5 (4Z,7Z,10Z,13Z,16Z,19Z)-docosahexaenoate + 7 O2
Not balanced or not checked.
Compounds:
- 11-hydroperoxy-H4-neuroprostane (MNXM163637; biggM:CE6446), C22H31O6, charge -1, SMILES CC/C=C\C/C=C\C/C=C\CC(/C=C/[C@H]1C2CC(OO2)[C@H]1CCC(=O)[O-])OO
- 7-peroxy-docosahexaenoate (MNXM164389; biggM:CE6426), C22H31O4, charge -1, SMILES CC/C=C/C/C=C/CC/C=C/C=C/C/C=C(/C/C=C/CCC(=O)[O-])OO
- H2O (WATER; mnx:WATER), H2O, charge 0, SMILES [H]O[H]
- (4Z,7Z,10Z,13Z,16Z,19Z)-docosahexaenoate (MNXM7161; chebi:77016), C22H31O2, charge -1, SMILES CC/C=C\C/C=C\C/C=C\C/C=C\C/C=C\C/C=C\CCC(=O)[O-]
- O2 (MNXM735438; chebi:15379), O2, charge 0, SMILES O=O

The same reaction in each source database:
- BiGG RE2859C (RE2859): 2 H2O H2O + 4 7-peroxy-docosahexaenoate + 11-hydroperoxy-H4-neuroprostane = 7 O2 O2 + 5 Cervonic acid, C22:6 n-3
